MNXR166368: reaction in the MetaNetX namespace

Reaction: 2 H(+) (MNXM1) + 6-pyruvoyl-5,6,7,8-tetrahydropterin (MNXM722720) + 2 NADPH (MNXM738702) = 2 NADP(+) (MNXM5) + (6R)-5,6,7,8-tetrahydrobiopterin (MNXM725468)
Mass and charge balanced.
Compounds:
- H(+) (MNXM1; mnx:PROTON), H, charge 1, SMILES [H+]
- 6-pyruvoyl-5,6,7,8-tetrahydropterin (MNXM722720; chebi:136564), C9H11N5O3, charge 0, SMILES CC(=O)C(=O)[C@H]1CNC2=C(N1)C(=O)NC(N)=N2
- NADPH (MNXM738702; chebi:57783), C21H26N7O17P3, charge -4, SMILES NC(=O)C1=CN([C@@H]2O[C@H](COP(=O)([O-])OP(=O)([O-])OC[C@H]3O[C@@H](N4C=NC5=C4N=CN=C5N)[C@H](OP(=O)([O-])[O-])[C@@H]3O)[C@@H](O)[C@H]2O)C=CC1
- NADP(+) (MNXM5; chebi:58349), C21H25N7O17P3, charge -3, SMILES NC(=O)C1=CC=C[N+]([C@@H]2O[C@H](COP(=O)([O-])OP(=O)([O-])OC[C@H]3O[C@@H](N4C=NC5=C4N=CN=C5N)[C@H](OP(=O)([O-])[O-])[C@@H]3O)[C@@H](O)[C@H]2O)=C1
- (6R)-5,6,7,8-tetrahydrobiopterin (MNXM725468; chebi:136570), C9H15N5O3, charge 0, SMILES CC(O)C(O)[C@H]1CNC2=C(N1)C(=O)NC(N)=N2

The same reaction in each source database:
- Rhea 24738: (6R)-5,6,7,8-tetrahydrobiopterin + 2 NADP(+) = 6-pyruvoyl-5,6,7,8-tetrahydropterin + 2 NADPH + 2 H(+)
